MNXR186967: hygromycin-B 7''-O-kinase

Reaction: ATP (MNXM3) + hygromycin B (MNXM732871) = ADP (MNXM40333)
Not balanced or not checked.
Compounds:
- ATP (MNXM3; chebi:30616), C10H12N5O13P3, charge -4, SMILES NC1=NC=NC2=C1N=CN2[C@@H]1O[C@H](COP(=O)([O-])OP(=O)([O-])OP(=O)([O-])[O-])[C@@H](O)[C@H]1O
- hygromycin B (MNXM732871; metacycM:HYGROMYCIN-B), C20H40N3O13, charge 3, SMILES C[NH2+][C@H]1C[C@@H]([NH3+])[C@H](O)[C@@H](O[C@@H]2O[C@H](CO)[C@H](O)[C@@H]3OC4(O[C@H]23)O[C@H]([C@H]([NH3+])CO)[C@H](O)[C@H](O)[C@H]4O)[C@@H]1O
- ADP (MNXM40333; chebi:456216), C10H12N5O10P2, charge -3, SMILES NC1=NC=NC2=C1N=CN2[C@@H]1O[C@H](COP(=O)([O-])OP(=O)([O-])[O-])[C@@H](O)[C@H]1O
EC numbers: 2.7.1.119 (hygromycin-B 7''-O-kinase)

The same reaction in each source database:
- ModelSEED rxn46603: ATP + Hygromycin B = ADP + H+
